iCstr1054FB23 (BioModels MODEL2304270001): Benzoxazinoid biosynthesis
Organism: Corynebacterium striatum
1 reaction and 2 genes.

reaction | equation | compartment | EC | gene rule | PMID
TRPS3: Tryptophan synthase (indoleglycerol phosphate) | C'-(3-Indolyl)-glycerol 3-phosphate -> Glyceraldehyde 3-phosphate + Indole | default | 4.1.2.8, 4.2.1.20 | I6I11_09010 or (I6I11_09010 and I6I11_09015) | -